# 2-hydroxyacyl-CoA lyase 1 (gene HACL1, UniProt Q9UJ83, HMDBP08729, locus 3p25.1); also called 2-HPCL, 2-hydroxyphytanoyl-CoA lyase, Phytanoyl-CoA 2-hydroxylase 2

Organism: Homo sapiens
EC: 4.1.2.63
Location: Peroxisome
General function: Involved in magnesium ion binding
Specific function: Catalyzes a carbon-carbon cleavage reaction; cleaves a 2-hydroxy-3-methylacyl-CoA into formyl-CoA and a 2-methyl-branched fatty aldehyde.
Domains: TPP_enzyme_N (PF02776), TPP_enzyme_C (PF02775), TPP_enzyme_M (PF00205)

## Associated metabolites
Magnesium; Thiamine pyrophosphate; 2-Hydroxyphytanoyl-CoA; Formyl-CoA; Pristanal

## Pathways
fatty acid metabolism; Oxidation of Branched Chain Fatty Acids (SMP00030); Peroxisome (map04146); Phytanic Acid Peroxisomal Oxidation (SMP00450); Refsum Disease (SMP00451)

## Gene Ontology
Biological process: fatty acid alpha-oxidation; protein oligomerization
Cellular component: peroxisomal matrix
Function: cation binding; metal ion binding; binding; catalytic activity; magnesium ion binding; thiamin pyrophosphate binding; ion binding; vitamin binding
Molecular function: magnesium ion binding; thiamine pyrophosphate binding; carbon-carbon lyase activity

## References
PMID 15489334, PMID 19413330, PMID 11042152, PMID 10468558